Caption: Productive pathway of 2HB from αKB in the sulfur-containing amino acid metabolic pathway. Cystathionine, a metabolite of homocysteine, is metabolized to αKB and CYS. αKB is transported into the mitochondrion and converted to PP-CoA, a precursor of Suc-CoA, and is also reversibly converted to 2HB by 2HBDH. 2HB leaks into extracellular fluid. 2HB 2-hydroxybutyrate, 2HBDH 2HB dehydrogenase, αKB α-ketobutyrate, αKADH α-keto acid dehydrogenase, CYS cysteine, GSH glutathione, HCY homocysteine, Inner m. mitochondrial inner membrane, LDH lactate dehydrogenase, MET methionine, Outer m. mitochondrial outer membrane, PDH pyruvate dehydrogenase, Plasma m. plasma membrane, PP-CoA propionyl-CoA, SAM S-adenosyl methionine, SAH S-adenosyl homocysteine, SER serine, SDH serine/threonine dehydrase, Suc-CoA succinyl-CoA, THR threonine
Paper: Simultaneous quantification of salivary 3-hydroxybutyrate, 3-hydroxyisobutyrate, 3-hydroxy-3-methylbutyrate, and 2-hydroxybutyrate as possible markers of amino acid and fatty acid catabolic pathways by LC–ESI–MS/MS. Teruo Miyazaki, et al. Springerplus. 2015;4:494. PMC4571036, Fig. 3
Pathway figure: Productive pathway of 2HB from AKB in the sulfur-containing amino acid metabolic pathway
